# Map2k1 (mitogen-activated protein kinase kinase 1)

Organism: Mus musculus
Source: PhosphoSitePlus regulatory sites

Modified sites with a known effect (5):
- S218 phosphorylation: VSGQLIDsMANSFVG | domain Pkinase | function: molecular association, regulation; enzymatic activity, induced | process: cell growth, altered | protein binding: ERK1 (induced) | PMID 10749122; 16103085; 7731726; 8090753
- S222 phosphorylation: LIDSMANsFVGTRSY | domain Pkinase | function: enzymatic activity, induced | process: cell growth, altered | PMID 10749122; 16103085; 7731726
- T286 phosphorylation: VEGDAAEtPPRPRTP | domain Pkinase | function: enzymatic activity, inhibited | PMID 11684694
- T292 phosphorylation: ETPPRPRtPGRPLSS | domain Pkinase | function: molecular association, regulation; enzymatic activity, inhibited; phosphorylation | process: cell motility, induced; cell adhesion, altered; cell growth, altered | protein binding: ERK2 (induced) | note: required to modulate phosphorylation of MEK1 and MEK2 heterodimer | PMID 12167697; 19219045
- S298 phosphorylation: RTPGRPLsSYGMDSR | domain Pkinase | function: molecular association, regulation | process: cell adhesion, altered; cell growth, altered | protein binding: ERK2 (induced) | PMID 12167697

Protein type: EC 2.7.12.2; KINASE; Kinase, protein; Protein kinase, STE; Protein kinase, dual-specificity (non-receptor)
UniProt: P31938
